A glycan

Properties:
Mass: 1278.2
Composition: (Gal)1 (Glc-ol)1 (GlcNAc)1 (LRha)5

This glycan is (Gal)1 (Glc-ol)1 (GlcNAc)1 (LRha)5.
KEGG glycan G12685

References:
Michon F et al. Structure of the complex group-specific polysaccharide of group B Streptococcus. Biochemistry 26:476-86 (1987) PMID:3548820
